Organism: Pseudomonas aeruginosa PAO1
Source: PAMDB

Proteins
Adenylate kinase (adk, PA3686); Adenylosuccinate synthetase (purA, PA4938); ATP synthase epsilon chain (atpC, PA5553); ATP synthase gamma chain (atpG, PA5555); ATP synthase subunit a (atpB, PA5560); ATP synthase subunit alpha (atpA, PA5556); ATP synthase subunit b (atpF, PA5558); ATP synthase subunit beta (atpD, PA5554); ATP synthase subunit c (atpE, PA5559); ATP synthase subunit delta (atpH, PA5557); Bifunctional purine biosynthesis protein purH (purH, PA4854); Phosphoribosylglycinamide formyltransferase 2 (purT, PA3751); GMP synthase [glutamine-hydrolyzing] (guaA, PA3769); Nucleoside diphosphate kinase (ndk, PA3807); Phosphoribosylaminoimidazole-succinocarboxamide synthase (purC, PA1013); Phosphoribosylformylglycinamidine cyclo-ligase (purM, PA0945)

Metabolites
5'-Phosphoribosyl-N-formylglycinamide; Adenosine diphosphate; Guanosine monophosphate; Coenzyme A; Phosphate; dGTP; Inosinic acid; NADH; dADP; AICAR; Xanthylic acid; L-Aspartic acid; Adenosylcobalamin; Itaconic acid; Water; Pyrophosphate; Triphosphate; Phosphoribosyl pyrophosphate; 2-(Formamido)-N1-(5-phospho-D-ribosyl)acetamidine; 5-amino-1-(5-phospho-D-ribosyl)imidazole-4-carboxylate; Adenosine monophosphate; Hydrogen Ion; Adenosine triphosphate; Hydrogen carbonate; L-Glutamine; SAICAR; NAD; dGDP; 10-Formyltetrahydrofolate; Glycine; Fumaric acid; 5-Phosphoribosylamine; Formic acid; Guanosine diphosphate; L-Glutamic acid; 5-Aminoimidazole ribonucleotide; Guanosine triphosphate

Reactions of these enzymes among the pathway's metabolites
1. dGDP + Adenosine triphosphate => Adenosine diphosphate + dGTP + ADP; enzyme: Nucleoside diphosphate kinase (ndk)

Pathway: purine nucleotides de novo biosynthesis 2